Pathway figure: Recent advances in engineering different immune cell types for immunotherapy applications
Paper: Using Gene Editing Approaches to Fine-Tune the Immune System. Kristina Pavlovic, et al. Front Immunol. 2020;11:570672. PMC7553077, F2
Candidate Homo sapiens genes, from OCR of the figure and alias matching: CCR5, BACH2, IRF4, B2M, PAX5, CDK5, LAG3, PRDM1, ADAM17, CD52, ADORA2A, CD7, CD40, PTEN, NTN1, CD33
Candidate Mus musculus genes, from OCR of the figure and alias matching: Tcra, Ccr5, Tcrb, Bach2, Irf4, B2m, Pax5, Cdk5, Lag3, Prdm1, Adam17, Cd52, Adora2a, Cd7, Cd40, Pten, Ntn1, Cd33

Caption: Recent advances in engineering different immune cell types for immunotherapy applications. Engineered T cells in the B2M gene have lowered HLA class I antigen expression on the cell surface and have reduced the possibility of graft rejection. TCR/CD3 cells have been knocked out to reduce GVHD and to enable physiological CAR expression, thus enhancing CAR T potency. Tumor-suppressive microenvironments have been overcome by downregulating CTLA-4, PD1, and LAG-3. T cells have also been engineered to ignore suppressive signals by expressing dominant negative TGF beta receptors (TGBR2). On the other hand, to engraft T cells under lymphodepleting preparative conditions, the elimination of CD52 is required to enable T cells to resist alemtuzumab-mediated lymphodepletion. Targeting CD7 prevents fratricide and enables the expansion of CD7 CAR T cells without compromising their cytotoxic function. IL-2R has also been engineered to facilitate IL12P70 expression in a controlled manner. Cyclin-dependent kinase 5 (Cdk5), a serine/threonine kinase, whose inhibition confers antitumor immunity, has been identified to regulate the PD-1/PD-L1 pathway. HSPCs are also gene edited to enhance adoptive immunotherapy. CD33-deficient human HSPCs resistant to CD33-targeted approaches have been produced to mitigate CART33 toxicity, to maintain myelopoiesis, and to prevent on-target off-tumor toxicity. Immune NK cells play an important role in host immunity against cancer and viral infections. Despite the low efficiency of viral and non-viral delivery methods, several NK cells can be edited to enhance their persistence, cytotoxicity, and tumor targeting (). Dendritic cells (DCs) play a critical role in T-cell response instructions, with triple knockout established as proof of concept (). A similar approach is used to target the costimulatory molecule CD40, whose disruption significantly inhibits T-cell activation, thus reducing graft damage and prolonging graft survival (). Macrophages can also be edited using CRISPR-CAS9 by targeting USP7 and USP47, two genes that regulate inflammasome activation (). The Ntn1 gene, thought to be involved in cell migration disruption, can also be targeted in vivo using nanoparticles encapsulating CRISPR/Cas9 RNPs under the control of the CD68 promoter (). To elucidate its role in inflammation, the NEU1 gene can be targeted in macrophages using CRISPR-CAS9, thus demonstrating the role of NEU1 macrophages as inflammation enhancers (). It is also possible to engineer B cells to express mature broadly neutralizing bNAb antibodies targeting IgH loci or safe harbor CCR 5 in the case of FIX. Figures were created by BioRender.com.
